LexA regulon
Corynebacterium glutamicum ATCC 13032, CollecTF

Regulator gene: A0A072Z841

Repressed targets (46):
- cg1602: site TAGAAAAAACGTTCGC at NC_006958.1:1490521-1490536, DNA-array expression analysis, EMSA, PSSM site search, qRT-PCR [RNA], PMID 19372162
Operon cg1869 to cg1871
  - cg1869: site TCGCAATTGTGTGCTA at NC_006958.1:1765376-1765391, DNA-array expression analysis, EMSA, PSSM site search, qRT-PCR [RNA], PMID 19372162
  - cg1870
  - cg1871
- cg1977: site TAAAACACTTGTTCTA at NC_006958.1:1855358-1855373, DNA-array expression analysis, EMSA, PSSM site search, qRT-PCR [RNA], PMID 19372162; site CCGAACACAGTTTTAA at NC_006958.1:1855287-1855302, DNA-array expression analysis, EMSA, PSSM site search, qRT-PCR [RNA], PMID 19372162
- cg1255: site TCGAATAAATGTTCGA at NC_006958.1:1152586-1152601, DNA-array expression analysis, EMSA, PSSM site search, qRT-PCR [RNA], PMID 19372162
- cg1059: site TCGAAAGTGTGAGCGG at NC_006958.1:984498-984513, DNA-array expression analysis, EMSA, PSSM site search, qRT-PCR [RNA], PMID 19372162; site TTGAATAAGTGTTTGA at NC_006958.1:984467-984482, DNA-array expression analysis, EMSA, PSSM site search, qRT-PCR [RNA], PMID 19372162
- cg0738: site TGGAAAATTTGTTCTA at NC_006958.1:652890-652905, DNA-array expression analysis, EMSA, PSSM site search, qRT-PCR [RNA], PMID 19372162
Operon cg0714 to cg0713
  - cg0714: site TGGAACAGGTGTTCGA at NC_006958.1:629229-629244, DNA-array expression analysis, EMSA, PSSM site search, qRT-PCR [RNA], PMID 19372162
  - cg0713
Operon cg1560 to cg1559
  - cg1560: site TCGATGCTATGTTCGA at NC_006958.1:1443888-1443903, DNA-array expression analysis, EMSA, PSSM site search, qRT-PCR [RNA], PMID 19372162; site TCGAACATAGCATCGA at NC_006958.1:1443888-1443903, DNA-array expression analysis, EMSA, PSSM site search, qRT-PCR [RNA], PMID 19372162
  - cg1559
Operon cg1319 to cg1318
  - cg1319: site TTGAAGATATGTACGA at NC_006958.1:1225238-1225253, DNA-array expression analysis, EMSA, PSSM site search, qRT-PCR [RNA], PMID 19372162
  - cg1318
Operon cg1288 to cg1289
  - cg1288: site TCGATAATATGTTCTA at NC_006958.1:1187214-1187229, DNA-array expression analysis, EMSA, PSSM site search, qRT-PCR [RNA], PMID 19372162
  - cg1289
- cg2113: site TCGAACATGTGAACGG at NC_006958.1:2006528-2006543, DNA-array expression analysis, EMSA, PSSM site search, qRT-PCR [RNA], PMID 19372162
- cg2114: site ACTGACAGAGGTTCGA at NC_006958.1:2006662-2006677, DNA-array expression analysis, EMSA, PSSM site search, qRT-PCR [RNA], PMID 19372162; site TCGAACACTCGTACCA at NC_006958.1:2006608-2006623, DNA-array expression analysis, EMSA, PSSM site search, qRT-PCR [RNA], PMID 19372162; site GCGAACAGAGTTTTTA at NC_006958.1:2006742-2006757, DNA-array expression analysis, EMSA, PSSM site search, qRT-PCR [RNA], PMID 19372162
Operon cg2140 to cg2141
  - cg2140: site TCGAACAGTTGTGCGT at NC_006958.1:2035390-2035405, DNA-array expression analysis, EMSA, PSSM site search, qRT-PCR [RNA], PMID 19372162
  - cg2141
Operon cg2277 to cg2279
  - cg2277: site TCGAAAACTTTTCCGA at NC_006958.1:2161452-2161467, DNA-array expression analysis, EMSA, PSSM site search, qRT-PCR [RNA], PMID 19372162
  - cg2279
- cg2449: site TAGAACACTCCTACGA at NC_006958.1:2335996-2336011, DNA-array expression analysis, EMSA, PSSM site search, qRT-PCR [RNA], PMID 19372162
- cg2683: site TCGAACACGTGAGCGG at NC_006958.1:2557831-2557846, DNA-array expression analysis, EMSA, PSSM site search, qRT-PCR [RNA], PMID 19372162
- cg2733: site TCGAATAACTGTTCGA at NC_006958.1:2602889-2602904, DNA-array expression analysis, EMSA, PSSM site search, qRT-PCR [RNA], PMID 19372162
Operon cg0470 to cg0471
  - cg0470: site TGGAAAATATGTTCGA at NC_006958.1:415441-415456, DNA-array expression analysis, EMSA, PSSM site search, qRT-PCR [RNA], PMID 19372162
  - cg0471
- cg1080: site ATGAAAATTTGTTTGA at NC_006958.1:1002766-1002781, DNA-array expression analysis, EMSA, PSSM site search, qRT-PCR [RNA], PMID 19372162
Operon cg1884 to cg1881
  - cg1884: site TCGAAAAGTGGCTCCA at NC_006958.1:1776702-1776717, DNA-array expression analysis, EMSA, PSSM site search, qRT-PCR [RNA], PMID 19372162; site TTCGCACATTTTTTCT at NC_006958.1:1776823-1776838, DNA-array expression analysis, EMSA, PSSM site search, qRT-PCR [RNA], PMID 19372162
  - cg1883
  - cg1881
- cg2034: site CCGATCAAATGTTTGA at NC_006958.1:1929668-1929683, DNA-array expression analysis, EMSA, PSSM site search, qRT-PCR [RNA], PMID 19372162
- cg2158: site TAGAAAACTTGGACGA at NC_006958.1:2046426-2046441, DNA-array expression analysis, EMSA, PSSM site search, qRT-PCR [RNA], PMID 19372162
- cg0834: site ACACAAACGTGTTCGA at NC_006958.1:748413-748428, DNA-array expression analysis, EMSA, PSSM site search, qRT-PCR [RNA], PMID 19372162
- cg1314: site TCGTAACCTTGTGCGA at NC_006958.1:1221314-1221329, DNA-array expression analysis, EMSA, PSSM site search, qRT-PCR [RNA], PMID 19372162
- cg0742: site TCGAATAAGTGTCCAC at NC_006958.1:659530-659545, DNA-array expression analysis, EMSA, PSSM site search, qRT-PCR [RNA], PMID 19372162
- cg0841: site TCGAAAGTATTTCCGA at NC_006958.1:762341-762356, DNA-array expression analysis, EMSA, PSSM site search, qRT-PCR [RNA], PMID 19372162
- cg0875: site TAGAACATATGTACCA at NC_006958.1:805735-805750, DNA-array expression analysis, EMSA, PSSM site search, qRT-PCR [RNA], PMID 19372162
- cg2026: site TAGCACATATTTTCTA at NC_006958.1:1918314-1918329, DNA-array expression analysis, EMSA, PSSM site search, qRT-PCR [RNA], PMID 19372162
- cg2950: site TCGAACACCGTTTCTC at NC_006958.1:2806051-2806066, DNA-array expression analysis, EMSA, PSSM site search, qRT-PCR [RNA], PMID 19372162
- cg1427: site TTGAACAAATGTTCGG at NC_006958.1:1332508-1332523, DNA-array expression analysis, EMSA, PSSM site search, qRT-PCR [RNA], PMID 19372162
- cg2381: site TCAAATATGTGTTCGA at NC_006958.1:2269433-2269448, DNA-array expression analysis, EMSA, PSSM site search, qRT-PCR [RNA], PMID 19372162
- cg3345: site TTACACATCTGTTCGA at NC_006958.1:3191991-3192006, DNA-array expression analysis, EMSA, PSSM site search, qRT-PCR [RNA], PMID 19372162
- cg1408: site TCGGACACATTTTTGC at NC_006958.1:1316325-1316340, DNA-array expression analysis, EMSA, PSSM site search, qRT-PCR [RNA], PMID 19372162
Operon cg0898 to cg0899
  - cg0898: site TCAAAAAAGTGGTCTA at NC_006958.1:832472-832487, DNA-array expression analysis, EMSA, PSSM site search, qRT-PCR [RNA], PMID 19372162
  - cg0899
